iECIAI39_1322: Transport, Outer Membrane Porin (part 2 of 2)
Organism: Escherichia coli IAI39
271 reactions and 7 genes.

- (R)-Glycerate [extracellular space] <=> (R)-Glycerate [periplasm]. D-glycerate transport via diffusion (extracellular to periplasm), encoded by phoE [ECIAI39_0410] or ompF [ECIAI39_2218] or ompN [ECIAI39_1697] or ompC [ECIAI39_2352].
- Glycolate [extracellular space] <=> Glycolate [periplasm]. Glycolate transport via diffusion (extracellular to periplasm), encoded by phoE [ECIAI39_0410] or ompF [ECIAI39_2218] or ompN [ECIAI39_1697] or ompC [ECIAI39_2352].
- GMP [extracellular space] <=> GMP [periplasm]. GMP transport via diffusion (extracellular to periplasm), encoded by ompN [ECIAI39_1697] or ompC [ECIAI39_2352] or phoE [ECIAI39_0410] or ompF [ECIAI39_2218].
- Glycerol [extracellular space] <=> Glycerol [periplasm]. Glycerol transport via diffusion (extracellular to periplasm), encoded by phoE [ECIAI39_0410] or ompF [ECIAI39_2218] or ompN [ECIAI39_1697] or ompC [ECIAI39_2352].
- Glycine [extracellular space] <=> Glycine [periplasm]. Glycine transport via diffusion (extracellular to periplasm), encoded by phoE [ECIAI39_0410] or ompF [ECIAI39_2218] or ompN [ECIAI39_1697] or ompC [ECIAI39_2352].
- Guanosine [extracellular space] <=> Guanosine [periplasm]. Guanosine transport via diffusion (extracellular to periplasm), encoded by phoE [ECIAI39_0410] or ompF [ECIAI39_2218] or ompN [ECIAI39_1697] or ompC [ECIAI39_2352].
- Hydrogen [extracellular space] <=> Hydrogen [periplasm]. Hydrogen transport via diffusion (extracellular to periplasm), encoded by phoE [ECIAI39_0410] or ompF [ECIAI39_2218] or ompN [ECIAI39_1697] or ompC [ECIAI39_2352].
- Oxidized glutathione [extracellular space] <=> Oxidized glutathione [periplasm]. Glutathione (ox) transport via diffusion (extracellular to periplasm), encoded by phoE [ECIAI39_0410] or ompF [ECIAI39_2218] or ompN [ECIAI39_1697] or ompC [ECIAI39_2352].
- 3-hydroxycinnamic acid [extracellular space] <=> 3-hydroxycinnamic acid [periplasm]. 3-hydroxycinnamic acid transport via diffusion (extracellular to periplasm), encoded by phoE [ECIAI39_0410] or ompF [ECIAI39_2218] or ompN [ECIAI39_1697] or ompC [ECIAI39_2352].
- Reduced glutathione [extracellular space] <=> Reduced glutathione [periplasm]. Glutathione transport via diffusion (extracellular to periplasm), encoded by phoE [ECIAI39_0410] or ompF [ECIAI39_2218] or ompN [ECIAI39_1697] or ompC [ECIAI39_2352].
- GTP [extracellular space] <=> GTP [periplasm]. GTP transport via diffusion (extracellular to periplasm), encoded by phoE [ECIAI39_0410] or ompF [ECIAI39_2218] or ompN [ECIAI39_1697] or ompC [ECIAI39_2352].
- Hydrogen peroxide [extracellular space] <=> Hydrogen peroxide [periplasm]. Hydrogen peroxide transport via diffusion (external), encoded by phoE [ECIAI39_0410] or ompF [ECIAI39_2218] or ompN [ECIAI39_1697] or ompC [ECIAI39_2352].
- Mercury charged 2 [extracellular space] <=> Mercury charged 2 [periplasm]. Mercury (Hg+2) transport via diffusion (extracellular to periplasm), encoded by phoE [ECIAI39_0410] or ompF [ECIAI39_2218] or ompN [ECIAI39_1697] or ompC [ECIAI39_2352].
- H2O [extracellular space] <=> H2O [periplasm]. H2O transport via diffusion (extracellular to periplasm), encoded by ompA [ECIAI39_2190] or ompL [ECIAI39_3125] or ompC [ECIAI39_2352] or phoE [ECIAI39_0410] or ompG [ECIAI39_1671] or ompN [ECIAI39_1697] or ompF [ECIAI39_2218] (can also be spontaneous).
- Hydrogen sulfide [extracellular space] <=> Hydrogen sulfide [periplasm]. H2s transport via diffusion (extracellular to periplasm), encoded by phoE [ECIAI39_0410] or ompF [ECIAI39_2218] or ompN [ECIAI39_1697] or ompC [ECIAI39_2352].
- L-Histidine [extracellular space] <=> L-Histidine [periplasm]. L-histidine transport via diffusion (extracellular to periplasm), encoded by phoE [ECIAI39_0410] or ompF [ECIAI39_2218] or ompN [ECIAI39_1697] or ompC [ECIAI39_2352].
- L-Homoserine [extracellular space] <=> L-Homoserine [periplasm]. L-homoserine transport via diffusion (extracellular to periplasm), encoded by phoE [ECIAI39_0410] or ompF [ECIAI39_2218] or ompN [ECIAI39_1697] or ompC [ECIAI39_2352].
- Hypoxanthine [extracellular space] <=> Hypoxanthine [periplasm]. Hypoxanthine transport via diffusion (extracellular to periplasm), encoded by phoE [ECIAI39_0410] or ompF [ECIAI39_2218] or ompN [ECIAI39_1697] or ompC [ECIAI39_2352].
- 3-(3-hydroxy-phenyl)propionate [extracellular space] <=> 3-(3-hydroxy-phenyl)propionate [periplasm]. 3-(3-hydroxyphenyl)propionate transport via diffusion (extracellular to periplasm), encoded by ompF [ECIAI39_2218] or ompN [ECIAI39_1697] or ompC [ECIAI39_2352] or phoE [ECIAI39_0410].
- H+ [extracellular space] <=> H+ [periplasm]. Proton transport via diffusion (extracellular to periplasm), encoded by ompF [ECIAI39_2218] or ompN [ECIAI39_1697] or ompC [ECIAI39_2352] or phoE [ECIAI39_0410].
- Hexanoate (n-C6:0) [extracellular space] <=> Hexanoate (n-C6:0) [periplasm]. Hexanoate transport via diffusion (extracellular to periplasm), encoded by ompC [ECIAI39_2352] or phoE [ECIAI39_0410] or ompF [ECIAI39_2218] or ompN [ECIAI39_1697].
- Isethionic acid [extracellular space] <=> Isethionic acid [periplasm]. Isethionate transport via diffusion (extracellular to periplasm), encoded by phoE [ECIAI39_0410] or ompF [ECIAI39_2218] or ompN [ECIAI39_1697] or ompC [ECIAI39_2352].
- L-Idonate [extracellular space] <=> L-Idonate [periplasm]. L-idonate transport via diffusion (extracellular to periplasm), encoded by phoE [ECIAI39_0410] or ompF [ECIAI39_2218] or ompN [ECIAI39_1697] or ompC [ECIAI39_2352].
- L-Isoleucine [extracellular space] <=> L-Isoleucine [periplasm]. L-isoleucine transport via diffusion (extracellular to periplasm), encoded by phoE [ECIAI39_0410] or ompF [ECIAI39_2218] or ompN [ECIAI39_1697] or ompC [ECIAI39_2352].
- IMP [extracellular space] <=> IMP [periplasm]. IMP transport via diffusion (extracellular to periplasm), encoded by phoE [ECIAI39_0410] or ompF [ECIAI39_2218] or ompN [ECIAI39_1697] or ompC [ECIAI39_2352].
- Indole [extracellular space] <=> Indole [periplasm]. Indole transport via diffusion (extracellular to periplasm), encoded by phoE [ECIAI39_0410] or ompF [ECIAI39_2218] or ompN [ECIAI39_1697] or ompC [ECIAI39_2352].
- Potassium [extracellular space] <=> Potassium [periplasm]. Potassium transport via diffusion (extracellular to periplasm), encoded by phoE [ECIAI39_0410] or ompF [ECIAI39_2218] or ompN [ECIAI39_1697] or ompC [ECIAI39_2352].
- L-Lactate [extracellular space] <=> L-Lactate [periplasm]. L-lactate transport via diffusion (extracellular to periplasm), encoded by ompF [ECIAI39_2218] or ompN [ECIAI39_1697] or ompC [ECIAI39_2352] or phoE [ECIAI39_0410].
- Myo-Inositol [extracellular space] <=> Myo-Inositol [periplasm]. Inositol transport via diffusion (extracellular to periplasm), encoded by phoE [ECIAI39_0410] or ompF [ECIAI39_2218] or ompN [ECIAI39_1697] or ompC [ECIAI39_2352].
- L-alanine-D-glutamate [extracellular space] <=> L-alanine-D-glutamate [periplasm]. L-alanyl-D-glutamate transport via diffusion (extracellular to periplasm), encoded by ompC [ECIAI39_2352] or ompN [ECIAI39_1697] or phoE [ECIAI39_0410] or ompF [ECIAI39_2218].
- L-alanine-L-glutamate [extracellular space] <=> L-alanine-L-glutamate [periplasm]. L-alanyl-L-glutamate transport via diffusion (extracellular to periplasm), encoded by ompC [ECIAI39_2352] or ompN [ECIAI39_1697] or phoE [ECIAI39_0410] or ompF [ECIAI39_2218].
- Lactose [extracellular space] <=> Lactose [periplasm]. Lactose transport via diffusion (extracellular to periplasm), encoded by phoE [ECIAI39_0410] or ompF [ECIAI39_2218] or ompN [ECIAI39_1697] or ompC [ECIAI39_2352].
- L-Leucine [extracellular space] <=> L-Leucine [periplasm]. L-leucine transport via diffusion (extracellular to periplasm), encoded by phoE [ECIAI39_0410] or ompF [ECIAI39_2218] or ompN [ECIAI39_1697] or ompC [ECIAI39_2352].
- Lipoate [extracellular space] <=> Lipoate [periplasm]. Lipoate transport via diffusion (extracellular to periplasm), encoded by ompN [ECIAI39_1697] or ompC [ECIAI39_2352] or ompF [ECIAI39_2218] or phoE [ECIAI39_0410].
- D-Malate [extracellular space] <=> D-Malate [periplasm]. D-Malate transport via diffusion (extracellular to periplasm), encoded by ompC [ECIAI39_2352] or ompN [ECIAI39_1697] or phoE [ECIAI39_0410] or ompF [ECIAI39_2218].
- L-Malate [extracellular space] <=> L-Malate [periplasm]. Malate transport via diffusion (extracellular to periplasm), encoded by phoE [ECIAI39_0410] or ompF [ECIAI39_2218] or ompN [ECIAI39_1697] or ompC [ECIAI39_2352].
- D-Mannose 6-phosphate [extracellular space] <=> D-Mannose 6-phosphate [periplasm]. Mannose 6-phosphate transport via diffusion (extracellular to periplasm), encoded by phoE [ECIAI39_0410] or ompF [ECIAI39_2218] or ompN [ECIAI39_1697] or ompC [ECIAI39_2352].
- 2(alpha-D-Mannosyl)-D-glycerate [extracellular space] <=> 2(alpha-D-Mannosyl)-D-glycerate [periplasm]. 2-O-alpha-mannosyl-D-glycerate transport via diffusion (extracellular to periplasm), encoded by phoE [ECIAI39_0410] or ompF [ECIAI39_2218] or ompN [ECIAI39_1697] or ompC [ECIAI39_2352].
- D-Mannose [extracellular space] <=> D-Mannose [periplasm]. D-mannose transport via diffusion (extracellular to periplasm), encoded by phoE [ECIAI39_0410] or ompF [ECIAI39_2218] or ompN [ECIAI39_1697] or ompC [ECIAI39_2352].
- L-Lysine [extracellular space] <=> L-Lysine [periplasm]. L-lysine transport via diffusion (extracellular to periplasm), encoded by phoE [ECIAI39_0410] or ompF [ECIAI39_2218] or ompN [ECIAI39_1697] or ompC [ECIAI39_2352].
- L-Lyxose [extracellular space] <=> L-Lyxose [periplasm]. L-Lyxose transport via diffusion (extracellular to periplasm), encoded by phoE [ECIAI39_0410] or ompF [ECIAI39_2218] or ompN [ECIAI39_1697] or ompC [ECIAI39_2352].
- Ethanolamine [extracellular space] <=> Ethanolamine [periplasm]. Ethanolamine transport via diffusion (extracellular), encoded by phoE [ECIAI39_0410] or ompF [ECIAI39_2218] or ompN [ECIAI39_1697] or ompC [ECIAI39_2352].
- S-Methyl-L-methionine [extracellular space] <=> S-Methyl-L-methionine [periplasm]. S-methyl-L-methionine transport via diffusion (extracellular to periplasm), encoded by phoE [ECIAI39_0410] or ompF [ECIAI39_2218] or ompN [ECIAI39_1697] or ompC [ECIAI39_2352].
- Melibiose [extracellular space] <=> Melibiose [periplasm]. Melibiose transport via diffusion (extracellular to periplasm), encoded by phoE [ECIAI39_0410] or ompF [ECIAI39_2218] or ompN [ECIAI39_1697] or ompC [ECIAI39_2352].
- Methanol [extracellular space] <=> Methanol [periplasm]. Methanol transport via diffusion (extracellular to periplasm), encoded by ompN [ECIAI39_1697] or ompF [ECIAI39_2218] or ompC [ECIAI39_2352] or phoE [ECIAI39_0410].
- D-Mannitol [extracellular space] <=> D-Mannitol [periplasm]. Mannitol transport via diffusion (extracellular to periplasm), encoded by phoE [ECIAI39_0410] or ompF [ECIAI39_2218] or ompN [ECIAI39_1697] or ompC [ECIAI39_2352].
- Manganese [extracellular space] <=> Manganese [periplasm]. Manganese (Mn+2) transport via diffusion (extracellular to periplasm), encoded by phoE [ECIAI39_0410] or ompF [ECIAI39_2218] or ompN [ECIAI39_1697] or ompC [ECIAI39_2352].
- D-Methionine [extracellular space] <=> D-Methionine [periplasm]. D-methionine transport via diffusion (extracellular to periplasm), encoded by phoE [ECIAI39_0410] or ompF [ECIAI39_2218] or ompN [ECIAI39_1697] or ompC [ECIAI39_2352].
- L-Methionine Sulfoxide [extracellular space] <=> L-Methionine Sulfoxide [periplasm]. L-methionine S-oxide diffusion (extracellular), encoded by phoE [ECIAI39_0410] or ompF [ECIAI39_2218] or ompN [ECIAI39_1697] or ompC [ECIAI39_2352].
- L-methionine-R-sulfoxide [extracellular space] <=> L-methionine-R-sulfoxide [periplasm]. L-methionine R-oxide diffusion (extracellular), encoded by phoE [ECIAI39_0410] or ompF [ECIAI39_2218] or ompN [ECIAI39_1697] or ompC [ECIAI39_2352].
- Molybdate [extracellular space] <=> Molybdate [periplasm]. Molybdate transport via diffusion (extracellular to periplasm), encoded by phoE [ECIAI39_0410] or ompF [ECIAI39_2218] or ompN [ECIAI39_1697] or ompC [ECIAI39_2352].
- L-Methionine [extracellular space] <=> L-Methionine [periplasm]. L-methionine transport via diffusion (extracellular to periplasm), encoded by phoE [ECIAI39_0410] or ompF [ECIAI39_2218] or ompN [ECIAI39_1697] or ompC [ECIAI39_2352].
- Magnesium [extracellular space] <=> Magnesium [periplasm]. Magnesium (Mg+2) transport via diffusion (extracellular to periplasm), encoded by phoE [ECIAI39_0410] or ompF [ECIAI39_2218] or ompN [ECIAI39_1697] or ompC [ECIAI39_2352].
- Minocycline [extracellular space] <=> Minocycline [periplasm]. Minocycline transport via diffusion (extracellular to periplasm), encoded by ompN [ECIAI39_1697] or ompC [ECIAI39_2352] or ompF [ECIAI39_2218] or phoE [ECIAI39_0410].
- Methanesulfonate [extracellular space] <=> Methanesulfonate [periplasm]. Methanesulfonate transport via diffusion (extracellular to periplasm), encoded by phoE [ECIAI39_0410] or ompF [ECIAI39_2218] or ompN [ECIAI39_1697] or ompC [ECIAI39_2352].
- Nitrous oxide [extracellular space] <=> Nitrous oxide [periplasm]. Nitrious oxide transport via diffusion (extracellular to periplasm), encoded by phoE [ECIAI39_0410] or ompF [ECIAI39_2218] or ompN [ECIAI39_1697] or ompC [ECIAI39_2352].
- Nicotinate [extracellular space] <=> Nicotinate [periplasm]. Nicotinic acid transport via diffusion (extracellular to periplasm), encoded by phoE [ECIAI39_0410] or ompF [ECIAI39_2218] or ompN [ECIAI39_1697] or ompC [ECIAI39_2352].
- Nitrite [extracellular space] <=> Nitrite [periplasm]. Nitrite transport via diffusion (extracellular to periplasm), encoded by phoE [ECIAI39_0410] or ompF [ECIAI39_2218] or ompN [ECIAI39_1697] or ompC [ECIAI39_2352].
- Nitrate [extracellular space] <=> Nitrate [periplasm]. Nitrate transport via diffusion (extracellular to periplasm), encoded by ompN [ECIAI39_1697] or phoE [ECIAI39_0410] or ompF [ECIAI39_2218] or ompC [ECIAI39_2352].
- Superoxide anion [extracellular space] <=> Superoxide anion [periplasm]. Superoxide anion transport via diffusion (extracellular to periplasm), encoded by ompN [ECIAI39_1697] or ompC [ECIAI39_2352] or phoE [ECIAI39_0410] or ompF [ECIAI39_2218].
- O2 [extracellular space] <=> O2 [periplasm]. Oxygen transport via diffusion (extracellular to periplasm), encoded by phoE [ECIAI39_0410] or ompF [ECIAI39_2218] or ompN [ECIAI39_1697] or ompC [ECIAI39_2352].
- Nitric oxide [extracellular space] <=> Nitric oxide [periplasm]. Nitric oxide transport via diffusion (extracellular to periplasm), encoded by phoE [ECIAI39_0410] or ompF [ECIAI39_2218] or ompN [ECIAI39_1697] or ompC [ECIAI39_2352].
- Octanoate (n-C8:0) [extracellular space] <=> Octanoate (n-C8:0) [periplasm]. Octanoate transport via diffusion (extracellular to periplasm), encoded by phoE [ECIAI39_0410] or ompF [ECIAI39_2218] or ompN [ECIAI39_1697] or ompC [ECIAI39_2352].
- Ornithine [extracellular space] <=> Ornithine [periplasm]. Ornithine transport via diffusion (extracellular to periplasm), encoded by phoE [ECIAI39_0410] or ompF [ECIAI39_2218] or ompN [ECIAI39_1697] or ompC [ECIAI39_2352].
- Orotate [extracellular space] <=> Orotate [periplasm]. Orotate transport via diffusion (extracellular to periplasm), encoded by ompC [ECIAI39_2352] or ompN [ECIAI39_1697] or ompF [ECIAI39_2218] or phoE [ECIAI39_0410].
- Phenylacetaldehyde [extracellular space] <=> Phenylacetaldehyde [periplasm]. Phenethylacetaldehyde transport via diffusion (extracellular to periplasm), encoded by phoE [ECIAI39_0410] or ompF [ECIAI39_2218] or ompN [ECIAI39_1697] or ompC [ECIAI39_2352].
- Sodium [extracellular space] <=> Sodium [periplasm]. Sodium transport via diffusion (extracellular to periplasm), encoded by phoE [ECIAI39_0410] or ompF [ECIAI39_2218] or ompN [ECIAI39_1697] or ompC [ECIAI39_2352].
- Phenethylamine [extracellular space] <=> Phenethylamine [periplasm]. Phenethylamine transport via diffusion (extracellular to periplasm), encoded by phoE [ECIAI39_0410] or ompF [ECIAI39_2218] or ompN [ECIAI39_1697] or ompC [ECIAI39_2352].
- L-Phenylalanine [extracellular space] <=> L-Phenylalanine [periplasm]. L-phenylalanine transport via diffusion (extracellular to periplasm), encoded by phoE [ECIAI39_0410] or ompF [ECIAI39_2218] or ompN [ECIAI39_1697] or ompC [ECIAI39_2352].
- Phosphate [extracellular space] <=> Phosphate [periplasm]. Phosphate transport via diffusion (extracellular to periplasm), encoded by phoE [ECIAI39_0410] or ompF [ECIAI39_2218] or ompN [ECIAI39_1697] or ompC [ECIAI39_2352].
- Phenylpropanoate [extracellular space] <=> Phenylpropanoate [periplasm]. 3-phenylpropionate transport via diffusion (extracellular to periplasm), encoded by phoE [ECIAI39_0410] or ompF [ECIAI39_2218] or ompN [ECIAI39_1697] or ompC [ECIAI39_2352].
- Phosphonate [extracellular space] <=> Phosphonate [periplasm]. Phosphonate transport via diffusion (extracellular to periplasm), encoded by phoE [ECIAI39_0410] or ompF [ECIAI39_2218] or ompN [ECIAI39_1697] or ompC [ECIAI39_2352].
- L-Prolinylglycine [extracellular space] <=> L-Prolinylglycine [periplasm]. L-Prolinylglycine transport via diffusion (extracellular to periplasm), encoded by phoE [ECIAI39_0410] or ompF [ECIAI39_2218] or ompN [ECIAI39_1697] or ompC [ECIAI39_2352].
- L-Proline [extracellular space] <=> L-Proline [periplasm]. L-proline transport via diffusion (extracellular to periplasm), encoded by ompN [ECIAI39_1697] or ompC [ECIAI39_2352] or phoE [ECIAI39_0410] or ompF [ECIAI39_2218].
- Psicoselysine [extracellular space] <=> Psicoselysine [periplasm]. Psicoselysine transporter via diffusion (extracellular), encoded by ompC [ECIAI39_2352] or ompN [ECIAI39_1697] or phoE [ECIAI39_0410] or ompF [ECIAI39_2218].
- (R)-Pantothenate [extracellular space] <=> (R)-Pantothenate [periplasm]. Pantothenate transport via diffusion (extracellular to periplasm), encoded by phoE [ECIAI39_0410] or ompF [ECIAI39_2218] or ompN [ECIAI39_1697] or ompC [ECIAI39_2352].
- O-Phospho-L-serine [extracellular space] <=> O-Phospho-L-serine [periplasm]. Phospho-L-serine transport via diffusion (extracellular to periplasm), encoded by phoE [ECIAI39_0410] or ompF [ECIAI39_2218] or ompN [ECIAI39_1697] or ompC [ECIAI39_2352].
- Propanal [extracellular space] <=> Propanal [periplasm]. Propanal transport via diffusion (extracellular to periplasm), encoded by phoE [ECIAI39_0410] or ompF [ECIAI39_2218] or ompN [ECIAI39_1697] or ompC [ECIAI39_2352].
- Propionate (n-C3:0) [extracellular space] <=> Propionate (n-C3:0) [periplasm]. Propionate transport via diffusion, encoded by ompN [ECIAI39_1697] or ompF [ECIAI39_2218] or ompC [ECIAI39_2352] or phoE [ECIAI39_0410].
- Ammonium [extracellular space] <=> Ammonium [periplasm]. Ammonia transport via diffusion (extracellular to periplasm), encoded by phoE [ECIAI39_0410] or ompF [ECIAI39_2218] or ompN [ECIAI39_1697] or ompC [ECIAI39_2352].
- Putrescine [extracellular space] <=> Putrescine [periplasm]. Putrescine transport via diffusion (extracellular to periplasm), encoded by phoE [ECIAI39_0410] or ompF [ECIAI39_2218] or ompN [ECIAI39_1697] or ompC [ECIAI39_2352].
- Nickel [extracellular space] <=> Nickel [periplasm]. Nickel transport via diffusion (extracellular to periplasm), encoded by phoE [ECIAI39_0410] or ompF [ECIAI39_2218] or ompN [ECIAI39_1697] or ompC [ECIAI39_2352].
- Pyridoxamine [extracellular space] <=> Pyridoxamine [periplasm]. Pyridoxamine transport via diffusion (extracellular), encoded by ompC [ECIAI39_2352] or ompF [ECIAI39_2218] or ompN [ECIAI39_1697] or phoE [ECIAI39_0410].
- Pyridoxine [extracellular space] <=> Pyridoxine [periplasm]. Pyridoxine transport via diffusion (extracellular), encoded by ompC [ECIAI39_2352] or ompF [ECIAI39_2218] or ompN [ECIAI39_1697] or phoE [ECIAI39_0410].
- Pyridoxal [extracellular space] <=> Pyridoxal [periplasm]. Pyridoxal transport via diffusion (extracellular), encoded by ompC [ECIAI39_2352] or ompF [ECIAI39_2218] or ompN [ECIAI39_1697] or phoE [ECIAI39_0410].
- Pyruvate [extracellular space] <=> Pyruvate [periplasm]. Pyruvate transport via diffusion (extracellular to periplasm), encoded by phoE [ECIAI39_0410] or ompF [ECIAI39_2218] or ompN [ECIAI39_1697] or ompC [ECIAI39_2352].
- Quinate [extracellular space] <=> Quinate [periplasm]. Quinate transport via diffusion (extracellular to periplasm), encoded by ompC [ECIAI39_2352] or ompN [ECIAI39_1697] or phoE [ECIAI39_0410] or ompF [ECIAI39_2218].
- D-Sorbitol [extracellular space] <=> D-Sorbitol [periplasm]. D-sorbitol transport via diffusion (extracellular to periplasm), encoded by phoE [ECIAI39_0410] or ompF [ECIAI39_2218] or ompN [ECIAI39_1697] or ompC [ECIAI39_2352].
- Alpha-D-Ribose 5-phosphate [extracellular space] <=> Alpha-D-Ribose 5-phosphate [periplasm]. Ribose 5-phosphate transport via diffusion (extracellular to periplasm), encoded by phoE [ECIAI39_0410] or ompF [ECIAI39_2218] or ompN [ECIAI39_1697] or ompC [ECIAI39_2352].
- Selenate [extracellular space] <=> Selenate [periplasm]. Selenate transport via diffusion (extracellular to periplasm), encoded by ompN [ECIAI39_1697] or ompF [ECIAI39_2218] or ompC [ECIAI39_2352] or phoE [ECIAI39_0410].
- L-Serine [extracellular space] <=> L-Serine [periplasm]. L-serine transport via diffusion (extracellular to periplasm), encoded by phoE [ECIAI39_0410] or ompF [ECIAI39_2218] or ompN [ECIAI39_1697] or ompC [ECIAI39_2352].
- D-Ribose [extracellular space] <=> D-Ribose [periplasm]. Ribose transport via diffusion (extracellular to periplasm), encoded by phoE [ECIAI39_0410] or ompF [ECIAI39_2218] or ompN [ECIAI39_1697] or ompC [ECIAI39_2352].
- L-Rhamnose [extracellular space] <=> L-Rhamnose [periplasm]. L-rhamnose transport via diffusion (extracellular to periplasm), encoded by ompC [ECIAI39_2352] or phoE [ECIAI39_0410] or ompF [ECIAI39_2218] or ompN [ECIAI39_1697].
- NMN [extracellular space] <=> NMN [periplasm]. NMN transport via diffusion (extracellular to periplasm), encoded by phoE [ECIAI39_0410] or ompF [ECIAI39_2218] or ompN [ECIAI39_1697] or ompC [ECIAI39_2352].
- Shikimate [extracellular space] <=> Shikimate [periplasm]. Shikimate transport via diffusion (extracellular to periplasm), encoded by phoE [ECIAI39_0410] or ompF [ECIAI39_2218] or ompN [ECIAI39_1697] or ompC [ECIAI39_2352].
- Selenite [extracellular space] <=> Selenite [periplasm]. Selenite transport via diffusion (extracellular to periplasm), encoded by ompN [ECIAI39_1697] or ompF [ECIAI39_2218] or ompC [ECIAI39_2352] or phoE [ECIAI39_0410].
- Sulfur dioxide [extracellular space] <=> Sulfur dioxide [periplasm]. SO2 transport via diffusion (extracellular to periplasm), encoded by phoE [ECIAI39_0410] or ompF [ECIAI39_2218] or ompN [ECIAI39_1697] or ompC [ECIAI39_2352].
- Sulfite [extracellular space] <=> Sulfite [periplasm]. Sulfite transport via diffusion (extracellular to periplasm), encoded by phoE [ECIAI39_0410] or ompF [ECIAI39_2218] or ompN [ECIAI39_1697] or ompC [ECIAI39_2352].
- Succinate [extracellular space] <=> Succinate [periplasm]. Succinate transport via diffusion (extracellular to periplasm), encoded by phoE [ECIAI39_0410] or ompF [ECIAI39_2218] or ompN [ECIAI39_1697] or ompC [ECIAI39_2352].
- Sulfate [extracellular space] <=> Sulfate [periplasm]. Sulfate transport via diffusion (extracellular to periplasm), encoded by phoE [ECIAI39_0410] or ompF [ECIAI39_2218] or ompN [ECIAI39_1697] or ompC [ECIAI39_2352].
- Sucrose [extracellular space] <=> Sucrose [periplasm]. Sucrose transport transport via diffusion (extracellular to periplasm), encoded by phoE [ECIAI39_0410] or ompF [ECIAI39_2218] or ompN [ECIAI39_1697] or ompC [ECIAI39_2352].
- Spermidine [extracellular space] <=> Spermidine [periplasm]. Spermidine transport via diffusion (extracellular to periplasm), encoded by phoE [ECIAI39_0410] or ompF [ECIAI39_2218] or ompN [ECIAI39_1697] or ompC [ECIAI39_2352].
- Sulfoacetate [extracellular space] <=> Sulfoacetate [periplasm]. Sulfoaceate transport via diffusion (extracellular to periplasm), encoded by ompN [ECIAI39_1697] or ompC [ECIAI39_2352] or phoE [ECIAI39_0410] or ompF [ECIAI39_2218].
- Thiamin [extracellular space] <=> Thiamin [periplasm]. Thiamine transport via diffusion (extracellular to periplasm), encoded by phoE [ECIAI39_0410] or ompF [ECIAI39_2218] or ompN [ECIAI39_1697] or ompC [ECIAI39_2352].
- D-tartrate [extracellular space] <=> D-tartrate [periplasm]. D-tartrate transport via diffusion (extracellular to periplasm), encoded by ompN [ECIAI39_1697] or ompC [ECIAI39_2352] or phoE [ECIAI39_0410] or ompF [ECIAI39_2218].
- L-tartrate [extracellular space] <=> L-tartrate [periplasm]. Tartrate transport via diffusion (extracellular to periplasm), encoded by phoE [ECIAI39_0410] or ompF [ECIAI39_2218] or ompN [ECIAI39_1697] or ompC [ECIAI39_2352].
- Taurine [extracellular space] <=> Taurine [periplasm]. Taurine transport via diffusion (extracellular to periplasm), encoded by phoE [ECIAI39_0410] or ompF [ECIAI39_2218] or ompN [ECIAI39_1697] or ompC [ECIAI39_2352].
- L-Threonine O-3-phosphate [extracellular space] <=> L-Threonine O-3-phosphate [periplasm]. Phospho-L-threonine transport via diffusion (extracellular to periplasm), encoded by phoE [ECIAI39_0410] or ompF [ECIAI39_2218] or ompN [ECIAI39_1697] or ompC [ECIAI39_2352].
- Thiocyanate [extracellular space] <=> Thiocyanate [periplasm]. Thiocyanate transport via diffusion (extracellular to periplasm), encoded by phoE [ECIAI39_0410] or ompF [ECIAI39_2218] or ompN [ECIAI39_1697] or ompC [ECIAI39_2352].
- L-Threonine [extracellular space] <=> L-Threonine [periplasm]. L-threonine transport via diffusion (extracellular to periplasm), encoded by phoE [ECIAI39_0410] or ompF [ECIAI39_2218] or ompN [ECIAI39_1697] or ompC [ECIAI39_2352].
- Thymine [extracellular space] <=> Thymine [periplasm]. Thymine transport via diffusion (extracellular to periplasm), encoded by ompF [ECIAI39_2218] or ompN [ECIAI39_1697] or ompC [ECIAI39_2352] or phoE [ECIAI39_0410].
- Thymidine [extracellular space] <=> Thymidine [periplasm]. Thymidine transport via diffusion (extracellular to periplasm), encoded by phoE [ECIAI39_0410] or ompF [ECIAI39_2218] or ompN [ECIAI39_1697] or ompC [ECIAI39_2352].
- Trimethylamine N-oxide [extracellular space] <=> Trimethylamine N-oxide [periplasm]. Trimethylamine N-oxide transport via diffusion (extracellular to periplasm), encoded by phoE [ECIAI39_0410] or ompF [ECIAI39_2218] or ompN [ECIAI39_1697] or ompC [ECIAI39_2352].
- Trimethylamine [extracellular space] <=> Trimethylamine [periplasm]. Trimethylamine transport via diffusion (extracellular to periplasm), encoded by phoE [ECIAI39_0410] or ompF [ECIAI39_2218] or ompN [ECIAI39_1697] or ompC [ECIAI39_2352].
- UMP [extracellular space] <=> UMP [periplasm]. UMP transport via diffusion (extracellular to periplasm), encoded by ompF [ECIAI39_2218] or ompN [ECIAI39_1697] or ompC [ECIAI39_2352] or phoE [ECIAI39_0410].
- Thiosulfate [extracellular space] <=> Thiosulfate [periplasm]. Thiosulfate transport via diffusion (extracellular to periplasm), encoded by phoE [ECIAI39_0410] or ompF [ECIAI39_2218] or ompN [ECIAI39_1697] or ompC [ECIAI39_2352].
- Uracil [extracellular space] <=> Uracil [periplasm]. Uracil transport via diffusion (extracellular to periplasm), encoded by phoE [ECIAI39_0410] or ompF [ECIAI39_2218] or ompN [ECIAI39_1697] or ompC [ECIAI39_2352].
- Urea [extracellular space] <=> Urea [periplasm]. Urea transport via diffusion (extracellular to periplasm), encoded by phoE [ECIAI39_0410] or ompF [ECIAI39_2218] or ompN [ECIAI39_1697] or ompC [ECIAI39_2352].
- Trehalose [extracellular space] <=> Trehalose [periplasm]. Trehalose transport via diffusion (extracellular to periplasm), encoded by phoE [ECIAI39_0410] or ompF [ECIAI39_2218] or ompN [ECIAI39_1697] or ompC [ECIAI39_2352].
- L-Tryptophan [extracellular space] <=> L-Tryptophan [periplasm]. L-tryptophan transport via diffusion (extracellular to periplasm), encoded by phoE [ECIAI39_0410] or ompF [ECIAI39_2218] or ompN [ECIAI39_1697] or ompC [ECIAI39_2352].
- L-Valine [extracellular space] <=> L-Valine [periplasm]. L-valine transport via diffusion (extracellular to periplasm), encoded by phoE [ECIAI39_0410] or ompF [ECIAI39_2218] or ompN [ECIAI39_1697] or ompC [ECIAI39_2352].
- Zinc [extracellular space] <=> Zinc [periplasm]. Zinc (Zn+2) transport via diffusion (extracellular to periplasm), encoded by phoE [ECIAI39_0410] or ompF [ECIAI39_2218] or ompN [ECIAI39_1697] or ompC [ECIAI39_2352].
- Tetracycline [extracellular space] <=> Tetracycline [periplasm]. Tetracycline transport via diffusion (extracellular to periplasm), encoded by ompN [ECIAI39_1697] or ompC [ECIAI39_2352] or ompF [ECIAI39_2218] or phoE [ECIAI39_0410].
- Xanthine [extracellular space] <=> Xanthine [periplasm]. Xanthine transport via diffusion (extracellular to periplasm), encoded by phoE [ECIAI39_0410] or ompF [ECIAI39_2218] or ompN [ECIAI39_1697] or ompC [ECIAI39_2352].
- Xanthosine 5'-phosphate [extracellular space] <=> Xanthosine 5'-phosphate [periplasm]. XMP transport via diffusion (extracellular to periplasm), encoded by phoE [ECIAI39_0410] or ompF [ECIAI39_2218] or ompN [ECIAI39_1697] or ompC [ECIAI39_2352].
- Xanthosine [extracellular space] <=> Xanthosine [periplasm]. Xanthosine transport via diffusion (extracellular to periplasm), encoded by phoE [ECIAI39_0410] or ompF [ECIAI39_2218] or ompN [ECIAI39_1697] or ompC [ECIAI39_2352].
- Tungstate [extracellular space] <=> Tungstate [periplasm]. Tungstate transport via diffusion (extracellular to periplasm), encoded by ompC [ECIAI39_2352] or ompN [ECIAI39_1697] or phoE [ECIAI39_0410] or ompF [ECIAI39_2218].
- Tyramine [extracellular space] <=> Tyramine [periplasm]. Tyramine transport via diffusion (extracellular to periplasm), encoded by phoE [ECIAI39_0410] or ompF [ECIAI39_2218] or ompN [ECIAI39_1697] or ompC [ECIAI39_2352].
- L-Xylulose [extracellular space] <=> L-Xylulose [periplasm]. L-xylulose transport via diffusion (extracellular to periplasm), encoded by phoE [ECIAI39_0410] or ompF [ECIAI39_2218] or ompN [ECIAI39_1697] or ompC [ECIAI39_2352].
- D-Xylose [extracellular space] <=> D-Xylose [periplasm]. D-xylose transport via diffusion (extracellular to periplasm), encoded by phoE [ECIAI39_0410] or ompF [ECIAI39_2218] or ompN [ECIAI39_1697] or ompC [ECIAI39_2352].
- Phosphotyrosine [extracellular space] <=> Phosphotyrosine [periplasm]. Phopho-L-tyrosine transport via diffusion (extracellular to periplasm), encoded by ompC [ECIAI39_2352] or phoE [ECIAI39_0410] or ompF [ECIAI39_2218] or ompN [ECIAI39_1697].
- L-Tyrosine [extracellular space] <=> L-Tyrosine [periplasm]. L-tyrosine transport via diffusion (extracellular to periplasm), encoded by phoE [ECIAI39_0410] or ompF [ECIAI39_2218] or ompN [ECIAI39_1697] or ompC [ECIAI39_2352].
- UDP-N-acetyl-D-glucosamine [extracellular space] <=> UDP-N-acetyl-D-glucosamine [periplasm]. UDP-N-acetyl-D-glucosamine transport via diffusion (extracellular to periplasm), encoded by phoE [ECIAI39_0410] or ompF [ECIAI39_2218] or ompN [ECIAI39_1697] or ompC [ECIAI39_2352].
- D Arabinose [extracellular space] <=> D Arabinose [periplasm]. D-arabinose transport via diffusion (extracellular to periplasm), encoded by phoE [ECIAI39_0410] or ompF [ECIAI39_2218] or ompN [ECIAI39_1697] or ompC [ECIAI39_2352].
- UDP-N-acetyl-D-galactosamine [extracellular space] <=> UDP-N-acetyl-D-galactosamine [periplasm]. UDP-N-acetyl-D-galactosamine transport via diffusion (extracellular to periplasm), encoded by phoE [ECIAI39_0410] or ompF [ECIAI39_2218] or ompN [ECIAI39_1697] or ompC [ECIAI39_2352].
- UDPgalactose [extracellular space] <=> UDPgalactose [periplasm]. UDPgalactose transport via diffusion (extracellular to periplasm), encoded by phoE [ECIAI39_0410] or ompF [ECIAI39_2218] or ompN [ECIAI39_1697] or ompC [ECIAI39_2352].
- UDP-D-glucuronate [extracellular space] <=> UDP-D-glucuronate [periplasm]. UDP-D-glucuronate transport via diffusion (extracellular to periplasm), encoded by phoE [ECIAI39_0410] or ompF [ECIAI39_2218] or ompN [ECIAI39_1697] or ompC [ECIAI39_2352].
- UDPglucose [extracellular space] <=> UDPglucose [periplasm]. UDPglucose transport via diffusion (extracellular to periplasm), encoded by phoE [ECIAI39_0410] or ompF [ECIAI39_2218] or ompN [ECIAI39_1697] or ompC [ECIAI39_2352].